1,4-beta-D-Xylan (cpd12085) in ModelSEED biochemistry

formula C5H8O4R2, charge 0, mass 134.0

Synonyms: (1,4-beta-D-Xylan)n; (1,4-beta-D-Xylan)n+1; Xylan; [(1->4)-beta-D-xylan](n); [(1->4)-beta-D-xylan](n+1)

KEGG C02352, G10512; BiGG 14bxyl

Formed in:
- UDP-xylose <=> UDP + 1,4-beta-D-Xylan (rxn15581, EC 2.4.2.24)
- alpha-D-Xylose <=> H2O + 1,4-beta-D-Xylan (rxn15600, EC 3.2.1.37)
- beta-D-Xylose <=> H2O + 1,4-beta-D-Xylan (rxn15601, EC 3.2.1.37)
Consumed in:
- H2O + 1,4-beta-D-Xylan <=> Xylose (rxn09995, EC 3.2.1.37)
- H2O + 1,4-beta-D-Xylan <=> 2 Xylose (rxn11292)